MNXR169458: reaction in the MetaNetX namespace

Reaction: AH2 + (5Z,8Z,11Z,14Z,17Z)-eicosapentaenoate + O2 = A + (18S)-hydroxy-(5Z,8Z,11Z,14Z,16E)-eicosapentaenoate + H2O
Not balanced or not checked.

The same reaction in each source database:
- Rhea 50200: (5Z,8Z,11Z,14Z,17Z)-eicosapentaenoate + AH2 + O2 = (18S)-hydroxy-(5Z,8Z,11Z,14Z,16E)-eicosapentaenoate + A + H2O
